GMP biosynthesis in Neisseria meningitidis serogroup C (strain 053442)

Class: Purine metabolism

Sub-pathway: GMP from XMP (L-Gln route)
Step 1 of 1: GMP synthase [glutamine-hydrolyzing], gene guaA (NMCC_0299), UniProt A9M138, EC 6.3.5.2
  XMP + L-glutamine + ATP + H2O = GMP + L-glutamate + AMP + diphosphate + 2 H(+) [RHEA:11680]
  Function: Catalyzes the synthesis of GMP from XMP.
  Evidence for the pathway: by sequence model
